Reaction: S-adenosyl-L-homocysteine (MNXM1102167) + 8-demethyl-8-(2-O-methyl-alpha-L-rhamnosyl)-tetracenomycin C (MNXM1368160) + H(+) (MNXM1) = S-adenosyl-L-methionine (MNXM1363767) + 8-demethyl-8-alpha-L-rhamnosyl-tetracenomycin C (MNXM1368162)
Mass and charge balanced.
Compounds:
- S-adenosyl-L-homocysteine (MNXM1102167; chebi:57856), C14H20N6O5S, charge 0, SMILES NC1=NC=NC2=C1N=CN2[C@@H]1O[C@H](CSCC[C@H]([NH3+])C(=O)[O-])[C@@H](O)[C@H]1O
- 8-demethyl-8-(2-O-methyl-alpha-L-rhamnosyl)-tetracenomycin C (MNXM1368160; chebi:78285), C29H30O15, charge 0, SMILES COC(=O)C1=C(O[C@@H]2O[C@@H](C)[C@H](O)[C@@H](O)[C@H]2OC)C=C2C=C3C(=O)[C@@]4(O)[C@H](O)C(OC)=CC(=O)[C@@]4(O)C(=O)C3=C(O)C2=C1C
- H(+) (MNXM1; mnx:PROTON), H, charge 1, SMILES [H+]
- S-adenosyl-L-methionine (MNXM1363767; chebi:59789), C15H23N6O5S, charge 1, SMILES C[S+](CC[C@H]([NH3+])C(=O)[O-])C[C@H]1O[C@@H](N2C=NC3=C2N=CN=C3N)[C@H](O)[C@@H]1O
- 8-demethyl-8-alpha-L-rhamnosyl-tetracenomycin C (MNXM1368162; chebi:78283), C28H28O15, charge 0, SMILES COC(=O)C1=C(O[C@@H]2O[C@@H](C)[C@H](O)[C@@H](O)[C@H]2O)C=C2C=C3C(=O)[C@@]4(O)[C@H](O)C(OC)=CC(=O)[C@@]4(O)C(=O)C3=C(O)C2=C1C

The same reaction in each source database:
- KEGG: S-Adenosyl-L-methionine + 8-Demethyl-8-alpha-L-rhamnosyltetracenomycin C <=> S-Adenosyl-L-homocysteine + 8-Demethyl-8-(2-O-methyl-alpha-L-rhamnosyl)tetracenomycin C
- MetaCyc: S-adenosyl-L-methionine + 8-demethyl-8-alpha-L-rhamnosyl-tetracenomycin C => 8-demethyl-8-(2-O-methyl-alpha-L-rhamnosyl)-tetracenomycin C + S-adenosyl-L-homocysteine + H+
- Rhea: 8-demethyl-8-alpha-L-rhamnosyl-tetracenomycin C + S-adenosyl-L-methionine = 8-demethyl-8-(2-O-methyl-alpha-L-rhamnosyl)-tetracenomycin C + S-adenosyl-L-homocysteine + H(+)

Names: S-adenosyl-L-methionine:8-demethyl-8-alpha-L-rhamnosyltetracenomycin-C 2'-O-methyltransferase; 8-demethyl-8-alpha-L-rhamnosyl tetracenomycin-C 2'-O-methyltransferase
EC numbers: 2.1.1.305 (8-demethyl-8-alpha-L-rhamnosyl tetracenomycin-C 2'-O-methyltransferase)
Source identifiers: KEGG R10956, MetaCyc RXN-15405, Rhea 41540
MetaNetX MNXR196403
